Caption: A model for CR-mediated life span extension in yeast. Multiple pathways mediate CR-induced life span extension. CR increases mitochondrial respiration and the concomitant elevation in NAD+/NADH ratio. The malate-aspartate NADH shuttle components (Mdh1/Aat1) function to balance redox equivalents between the mitochondrial and the cytosolic/nuclear pools, and are essential for relaying the metabolic signals in the mitochondria to downstream longevity factors, such as Sir2. CR also increases protein level of nicotinamidase Pnc1 in NAD+ salvage pathway. Up-regulation of Pnc1 facilitates the clearance of Nam and enhances Sir2 activity. Other Sir2-independent pathways also exist to mediate CR-induced beneficial effects including life span extension.
Paper: Regulation of Yeast Sirtuins by NAD+ Metabolism and Calorie Restriction. Shu-Ping Lu, et al. Biochim Biophys Acta. ;1804(8):1567-1575. PMC2886167, Fig. 2
Pathway figure: A model for CR-mediated life span extension in yeast
